SEMA5 signalling
Organism: Homo sapiens
Source: CellChatDB v2

Ligand -> receptor pairs (+ joins subunits):
- SEMA5A -> PLXNA1 (cell-cell contact; PMID 27533782)
- SEMA5B -> PLXNA1 (cell-cell contact; PMID 27533782)
- SEMA5A -> PLXNA3 (cell-cell contact; PMID 27533782)
- SEMA5B -> PLXNA3 (cell-cell contact; PMID 27533782)
- SEMA5A -> PLXNB3 (cell-cell contact; PMID 27533782)

Ligand-side genes: SEMA5A (Semaphorin-5A); SEMA5B (Semaphorin-5B)
Receptor genes: PLXNA1 (Plexin-A1); PLXNA3 (Plexin-A3); PLXNB3 (Plexin-B3)